Fe(III)dicitrate in an organism that the file does not name
Subsystem of OptFlux repository model iBif452, a genome-scale metabolic model of an organism that the file does not name. It holds 1 reaction and 1 gene.

reaction | equation | compartment | EC | gene rule | PMID
iron transport from ferric-dicitrate via ABC system (periplasm) | ATP_C10H16N5O13P3 [cytosol] + H2O_H2O [cytosol] + Fe(III)dicitrate_C12H10FeO14 [extraorganism] → ADP_C10H15N5O10P2 [cytosol] + H+ [cytosol] + Phosphate_H3O4P [cytosol] + 2 Citrate_C6H8O7 [cytosol] + Fe3+_Fe [cytosol] | several | - | BIFADO_01254 | -